Organism: Homo sapiens
Source: CORUM
Cell line: HeLa cells
Purification: coimmunoprecipitation; far western blotting
Reference: PMID 9710619

Subunits (4):
- CREBBP (CREB binding lysine acetyltransferase): CREB-binding protein
- KAT2B (lysine acetyltransferase 2B): Histone acetyltransferase KAT2B
- POLR2A (RNA polymerase II subunit A): DNA-directed RNA polymerase II subunit RPB1
- SMARCB1 (SWI/SNF related BAF chromatin remodeling complex subunit B1): SWI/SNF-related matrix-associated actin-dependent regulator of chromatin subfamily B member 1

Complex: RNA polymerase II complex, (CBP, RPBI, PCAF, BAF47), chromatin structure modifying
RNA polymerase II complex contains chromatin structure remodeling activity and histone acetyltransferase activity.Notably, the general transcription factors are absent from this complex.
Functions: DNA binding; nucleus; DNA topological change; DNA-templated transcription
